Curated chemical-gene interactions, Comparative Toxicogenomics Database
Organism: Cavia porcellus

The compound results in decreased expression of protein:
- CALCA, TAC1 (PMID 17884737)
- TRPV1 (PMID 16765524)

Interactions in context:
- the compound inhibits the reaction [Dietary Fats results in increased expression of APOB protein] (PMID 30342015)
- CALCA protein affects the susceptibility to the compound (PMID 18207255)
- naringin inhibits the reaction [[Tobacco Smoke Pollution co-treated with the compound] results in increased expression of CXCL8 protein] (PMID 22575871)
- [Tobacco Smoke Pollution co-treated with the compound] results in increased expression of CXCL8 protein (PMID 22575871)
- the compound inhibits the reaction [Dietary Fats results in increased expression of EDN1 protein] (PMID 30342015)
- naringin inhibits the reaction [[Tobacco Smoke Pollution co-treated with the compound] results in increased activity of MPO protein] (PMID 22575871)
- [Tobacco Smoke Pollution co-treated with the compound] results in increased activity of MPO protein (PMID 22575871)
- the compound inhibits the reaction [Acetylcholine results in increased phosphorylation of MYL9 protein] (PMID 16360146)
- the compound inhibits the reaction [Dietary Fats results in decreased expression of NOS2 protein] (PMID 30342015)
- the compound inhibits the reaction [Dietary Fats results in decreased expression of NOS3 protein] (PMID 30342015)
- naringin inhibits the reaction [[Tobacco Smoke Pollution co-treated with the compound] results in increased expression of PTGR1 protein] (PMID 22575871)
- [Tobacco Smoke Pollution co-treated with the compound] results in increased expression of PTGR1 protein (PMID 22575871)
- TACR2 protein affects the susceptibility to the compound (PMID 18207255)
- TACR3 protein affects the susceptibility to the compound (PMID 18207255)
- naringin inhibits the reaction [[Tobacco Smoke Pollution co-treated with the compound] results in increased expression of TNF protein] (PMID 22575871)
- [Tobacco Smoke Pollution co-treated with the compound] results in increased expression of TNF protein (PMID 22575871)
- the compound inhibits the reaction [TRPV1 protein results in increased susceptibility to Ethanol] (PMID 14762103)

Effects on cell and tissue processes:
- the compound inhibits the reaction [Dietary Fats results in increased cholesterol biosynthetic process], in Serum (PMID 30342015)
- the compound inhibits the reaction [Dietary Fats results in increased lipid catabolic process], in Serum (PMID 30342015)
- naringin inhibits the reaction [[Tobacco Smoke Pollution co-treated with the compound] results in increased neutrophil migration], in Lung (PMID 22575871)
- naringin inhibits the reaction [[Tobacco Smoke Pollution co-treated with the compound] results in increased neutrophil migration], in Trachea (PMID 22575871)
- [Tobacco Smoke Pollution co-treated with the compound] results in increased neutrophil migration, in Lung (PMID 22575871)
- [Tobacco Smoke Pollution co-treated with the compound] results in increased neutrophil migration, in Trachea (PMID 22575871)
- the compound inhibits the reaction [Dietary Fats results in decreased nitric oxide biosynthetic process], in Serum (PMID 30342015)
- the compound inhibits the reaction [Dietary Fats results in decreased superoxide dismutase activity], in Serum (PMID 30342015)
- naringin inhibits the reaction [[Tobacco Smoke Pollution co-treated with the compound] results in decreased superoxide dismutase activity], in Lung (PMID 22575871)
- [Tobacco Smoke Pollution co-treated with the compound] results in decreased superoxide dismutase activity, in Lung (PMID 22575871)
- the compound inhibits the reaction [Dietary Fats results in increased triglyceride biosynthetic process], in Serum (PMID 30342015)

Compound: Capsaicin (MeSH D002211)
